Curated chemical-gene interactions, Comparative Toxicogenomics Database
Organism: Homo sapiens

Interactions in context:
- the compound inhibits the reaction [Tetrachlorodibenzodioxin results in increased activity of CYP1A2 protein] (PMID 18493746)

Compound: 4-nitroquinolone-1-oxide (MeSH C120195)
